Candidate Homo sapiens genes, from OCR of the figure and alias matching: CHRNA4, MTOR, RPS6KB1, RPS6KB2, IRS1, CUX1, SART3, PIK3CA, PIK3CB, PIK3CD, PIK3CG, PIK3R3, PIK3R4, PIK3R5, PIK3R6, PIK3R1, PIK3R2, SLC2A1, SLC2A4, PRKAA1, PRKAA2, PRKAB1, PRKAB2, PRKAG1, PRKAG2, PRKAG3

Caption: The Effects of Nicotine on insulin resistance and NAFLD. Mental health illnesses, including mood disorders, have high co-incidence rates with smoking. Nicotine, found in both cigarettes and electronic vapes, has been linked to increasing insulin resistance. When Nicotine binds to its receptor, it activates mTOR which then activates P70S6K which activates P-IRS-1, preventing Insulin Receptor Substrate (IRS-1) from binding to the cytoplasmic domain of the insulin receptors. As a result, intracellular pathway PI3K will not be activated resulting in eventual insulin resistance. Due to such reactions in the Hypothalamus, there is a decrease in AMPK activity, increased thermogenesis and reduced appetite. In adipocytes, there is an increase in lipolysis, leading to increased levels of free fatty acids in the body. Figure created with BioRender.com.
Paper: Non-alcoholic fatty liver disease (NAFLD) and mental illness: Mechanisms linking mood, metabolism and medicines. Anwesha Gangopadhyay, et al. Front Neurosci. 2022;16:1042442. PMC9707801, F6
Pathway figure: Non-alcoholic fatty liver disease (NAFLD) and mental illness: Mechanisms linking mood, metabolism and medicines
